Curated chemical-gene interactions, Comparative Toxicogenomics Database
Organism: Homo sapiens

The compound results in increased expression of mRNA:
- FXN (PMID 25159818)

The compound results in increased expression of protein:
- FXN (PMID 25159818)

Effects on cell and tissue processes:
- the compound results in increased histone H3-K9 acetylation, in Leukocytes, Mononuclear (PMID 25159818)

Compound: RG2833 (MeSH C000593436)
